Regulon: GanR regulon
Species: Bacillus subtilis subsp. subtilis str. 168
Database: RegPrecise 3
Biological process: Galactan utilization
Effector: Beta-galactosides
Regulator family: LacI
Regulator locus tag: BSU34170
Regulog: GanR - Bacillales
Regulator type: Transcription factor
Regulation mode: repressor
Size: 6 genes in 2 operons
Method: comparative genomics reconstruction; positions are relative to the first gene's start codon

Regulated operons:
- ganR. Site: GAAAGTAAAATATTTTACTAAA at -54 (score 6.6). Genes: ganR (BSU34170): Transcriptional regulator of galactan utilization operon, LacI family.
- ganO-ganP-ganQ-ganA-ganB. Site: TTAGGTAAAAAAATTTACTCTA at -109 (score 5.9). Genes: ganO (BSU34160): Arabinogalactan oligomer ABC transporter, binding protein; ganP (BSU34150): Arabinogalactan oligomer ABC transporter, membrane protein; ganQ (BSU34140): Arabinogalactan oligomer ABC transporter, membrane protein; ganA (BSU34130): Arabinogalactan type I oligomer exo-hydrolase (beta-galactosidase, lactase); ganB (BSU34120): Arabinogalactan endo-1,4-beta-galactosidase precursor (EC 3.2.1.89).
